AGK (acylglycerol kinase)
Signalling relations curated in SPIKE. Organism: Homo sapiens.

Interacts with: PDLIM1 (IP) [PMID 16169070]; HCK (IP) [PMID 16169070]; SNX4 (IP) [PMID 16169070]